Organism: Thermoplasmatales archaeon (strain BRNA1)

Sub-pathway: O-acetyl-L-homoserine from L-homoserine
Step 1 of 1: Homoserine O-acetyltransferase, gene metAA, UniProt M4YMP0, EC 2.3.1.31
  L-homoserine + acetyl-CoA = O-acetyl-L-homoserine + CoA [RHEA:13701] PMID:28581482
  Location: Cytoplasm
  Evidence for the pathway: by sequence model

Pathway: L-methionine biosynthesis via de novo pathway (amino-acid biosynthesis) in Thermoplasmatales archaeon (strain BRNA1).
